Enzymatic pathway for SGPG synthesis
Sulfoglucuronosyl Paragloboside Is a Ligand for T-Cell Adhesion: Regulation of Sulfoglucuronosyl Paragloboside Expression Via Nuclear Factor κB Signaling. Somsankar Dasgupta, et al. J Neurosci Res. ;87(16):3591-3599. PMC3690938, Fig. 6

Enzymatic pathway for SGPG synthesis. Note that the primers for siRNA used in this study were designed to silence the gene for the ultimate enzyme, HNK-1ST, which regulates the final step for SGPG synthesis.

Automatic matches of the figure's words to Homo sapiens gene names (unchecked): CHST10, GALT, PTPN5
